A KEGG ortholog group

## Reactions catalysed
UDP-glucuronate + D-Man-alpha-(1->3)-D-Glc-beta-(1->4)-D-Glc-alpha-1-diphospho-ditrans,octacis-undecaprenol <=> UDP + D-GlcA-beta-(1->2)-D-Man-alpha-(1->3)-D-Glc-beta-(1->4)-D-Glc-alpha-1-diphospho-ditrans,octacis-undecaprenol (R09732)

## Pathways
Exopolysaccharide biosynthesis (map00543)

## Functional classification
KEGG Orthology (KO) > Brite Hierarchies > Protein families: metabolism > Glycosyltransferases
Enzymes > 2. Transferases > 2.4  Glycosyltransferases > 2.4.1  Hexosyltransferases > 2.4.1.264  D-Man-alpha-(1->3)-D-Glc-beta-(1->4)-D-Glc-alpha-1-diphosphoundecaprenol 2-beta-glucuronosyltransferase
Glycosyltransferases > Polysaccharide > Bacterial polysaccharide (excluding LPS)
Glycosyltransferase reactions [br08203.html] > Glucuronyltransferase reactions

The ortholog described above: 2-beta-glucuronyltransferase
KEGG ortholog K13659
Symbol: gumK
EC: 2.4.1.264

## Cross-references
CAZy: GT70

## References
Barreras M et al. Functional characterization of GumK, a membrane-associated beta-glucuronosyltransferase from Xanthomonas campestris required for xanthan polysaccharide synthesis. Glycobiology 14:233-41 (2004) doi:10.1093/glycob/cwh056
